Retinoids
Mammalia, Comparative Toxicogenomics Database, MeSH D012176

Effects on cell and tissue processes:
- Retinoids affects regulation of ovarian follicle development, in Ovary (PMID 31059772)
- Retinoids affects regulation of steroid biosynthetic process, in Ovary (PMID 31059772)
